A KEGG ortholog group

## Reactions catalysed
* 2'-N-Acetylparomamine + H2O <=> Paromamine + Acetate (R08895)

## Pathways
* Neomycin, kanamycin and gentamicin biosynthesis (map00524)
* Biosynthesis of secondary metabolites (map01110)

## Functional classification
* Enzymes > 3. Hydrolases > 3.5  Acting on carbon-nitrogen bonds, other than peptide bonds > 3.5.1  In linear amides > 3.5.1.112  this ortholog

Name of this ortholog: 2'-N-acetylparomamine deacetylase
KEGG ortholog K13551
Symbol: btrD
EC: 3.5.1.112

## References
* Kudo F et al. Extended sequence and functional analysis of the butirosin biosynthetic gene cluster in Bacillus circulans SANK 72073. J Antibiot (Tokyo) 58:373-9 (2005) doi:10.1038/ja.2005.47
* Kudo F and Eguchi T. Biosynthetic enzymes for the aminoglycosides butirosin and neomycin. Methods Enzymol 459:493-519 (2009) doi:10.1016/S0076-6879(09)04620-5
* Truman AW et al. Characterization of the enzyme BtrD from Bacillus circulans and revision of its functional assignment in the biosynthesis of butirosin. Angew Chem Int Ed Engl 46:1462-4 (2007) doi:10.1002/anie.200604194
